Disease: Fulminant hepatic failure
KEGG disease H01712
Also called: Fulminant hepatitis
Category: Digestive system disease

Fulminant hepatic failure (FHF) is a life-threatening condition characterized by the rapid deterioration of liver functions and hepatic encephalopathy. FHF is with the basic definition of the onset of hepatic encephalopathy within 8 weeks of the appearance of the first symptoms like jaundice, fever, nausea, and vomiting. The prothrombin time is prolonged by 4-6 seconds or more. While the etiologies of FHF are multiple and varied, viral hepatitis is the most frequent cause. Around 40-60% of patients with FHF are thought to be due to some viral infection. The prognosis is dependent on several factors, including the underlying cause of liver failure. For instance, it is well known that the spontaneous recovery rates from FHF from such etiologies as hepatitis A and acetaminophen toxicity are high, whereas those same rates for other types of viral hepatitis and idiosyncratic drug reactions are quite low. Identification of the cause of FHF is important because some causes have specific treatment interventions or antidotes. Specific therapies include N-acetylcysteine for acetaminophen overdose, and acyclovir for herpesvirus infection. Different therapeutic options such as complete exchange blood transfusion, corticosteroids, and plasma pheresis, have been tried. However, the overall prognosis for patients with FHF is quite poor, with survival rates usually reported between 10% and 30% without liver transplantation.

[Subgroups]
* Viral hepatitis
* Fulminant viral hepatitis

[Classification]
* Human diseases in ICD-11 classification > 13 Diseases of the digestive system > Diseases of liver > DB91  Acute or subacute hepatic failure

[Cross-references]
* ICD-11: DB91.1
* MeSH: D017114

[References]
* Younis BB et al. Fulminant hepatic failure (FHF) due to acute hepatitis C. Pak J Med Sci 31:1009-11 (2015) doi:10.12669/pjms.314.7618
* Farmer DG et al. Liver transplantation for fulminant hepatic failure: experience with more than 200 patients over a 17-year period. Ann Surg 237:666-75; discussion 675-6 (2003) doi:10.1097/01.SLA.0000064365.54197.9E
